2-trans-nonenoyl-CoA (cpd34572) in ModelSEED biochemistry

formula C30H46N7O17P3S, charge -4, mass 901.711; SMILES CCCCCC/C=C/C(=O)SCCNC(=O)CCNC(=O)[C@H](O)C(C)(C)COP(=O)([O-])OP(=O)([O-])OC[C@H]1O[C@@H](n2cnc3c(N)ncnc32)[C@H](O)[C@@H]1OP(=O)([O-])[O-]; InChIKey HBLOTZDYPZAZLE-OWQWVSLFSA-J

Synonyms: (2E)-nonenoyl-CoA; (E)-non-2-enoyl-CoA(4-); (E)-non-2-enoyl-coenzyme A(4-); 2E-nonenoyl-CoA; 3'-phosphonatoadenosine 5'-{3-[(3R)-3-hydroxy-2,2-dimethyl-4-({3-[(2-{[(2E)-non-2-enoyl]sulfanyl}ethyl)amino]-3-oxopropyl}amino)-4-oxobutyl] diphosphate}; trans-2-nonenoyl-coenzyme A(4-)

MetaCyc CPD-15663; ChEBI 76292

Formed in:
- (3R)-hydroxy-nonanoyl-CoA <=> H2O + 2-trans-nonenoyl-CoA (rxn42920)
- O2 + Nonanoyl-CoA => H2O2 + 2-trans-nonenoyl-CoA (rxn50919)
- (3E)-nonenoyl-CoA <=> 2-trans-nonenoyl-CoA (rxn52209)
- H+ + Nonanoyl-CoA + oxidized [electron-transfer flavoprotein] <=> Reduced electron-transferring flavoprotein + 2-trans-nonenoyl-CoA (rxn52575)
Consumed in:
- Acetyl-CoA + 2-trans-nonenoyl-CoA <=> CoA + 4-trans-3-oxo-undecenoyl-CoA (rxn44744)
- FADH2 + 2-trans-nonenoyl-CoA => FAD + Nonanoyl-CoA (rxn51260)